Pathway figure: Proposed mechanism underlying SCLEC tumorigenesis and morphologic variation
Paper: Ovarian endometrioid carcinoma with sex cord-like features: a case report with genomic and transcriptomic analyses and literature review. Shanshan Guo, et al. Front Oncol. 2026 May 29;16(NA). PMC13259766, F5
Text mining of the figure suggests these Homo sapiens genes: CTNNB1, CDH1, LEF1, CCND1

Caption: Proposed mechanism underlying SCLEC tumorigenesis and morphologic variation. Left panel: Maintenance of normal epithelial homeostasis. In normal epithelial cells, cytoplasmic β-catenin is tightly regulated and continuously degraded, thereby maintaining low nuclear β-catenin levels and preserving LEF/TCF in a transcriptionally repressive state. Active Rap1-GTP promotes stabilization of the E-cadherin/β-catenin complex at the plasma membrane, ensuring robust cell-cell adhesion and preservation of epithelial polarity. Right panel: Proposed pathological mechanisms in ovarian tumors. Mutation of CTNNB1 prevents normal degradation of β-catenin, resulting in its abnormal accumulation in the cytoplasm. Stabilized β-catenin then translocates to the nucleus, where it binds to LEF/TCF transcription factors and converts them from repressors to activators, thereby inducing overexpression of downstream target genes such as CCND1 (Cyclin D1), promoting uncontrolled cell cycle progression and tumor development. Meanwhile, inactivation of the Rap1 signaling pathway leads to loss of GTP-bound Rap1 activity, destabilization of the membrane-associated E-cadherin/β-catenin complex, and possible disruption of epithelial polarity, which may contribute to the development of sex cord-like morphology
